# DEEKEN_LOW-K_UP

Organism: Arabidopsis thaliana
Source: PlantGSEA

Low K-induced_list (Table  S3 PubmedID:18485061)

Genes (29):
AT2G23120, HSP17.4, SRC2, MAPKKK19, AT1G19020, NAC032, AT2G27080, RING1, AT1G56060, LEA14, AT2G35290, BCB, JAZ5, CML38, AT3G44870, GRX480, AT3G60520, AT3G10930, PR1, AT1G53540, AT5G52750, AT1G56150, ADC2, AT5G18470, RHL41,
RLP40, FAMT, AT2G46600, PR5

Collection: Literature
